Organism: Homo sapiens
Source: HGNC, mainclass

Members (12):
- LDOC1, PEG10, RTL1, RTL10, RTL3, RTL4, RTL5, RTL6, RTL8A, RTL8B, RTL8C, RTL9

Category: Retrotransposon Gag like family